MNXR175243: fluoren-9-ol dehydrogenase

Reaction: 2 NAD(P) + 9H-fluoren-9-ol = 2 NAD(P)H + 9H-fluoren-9-one
Not balanced or not checked.
Compounds:
- NAD(P) (MNXM137; metacycM:NAD-P-OR-NOP), C21H25N7O14P2*, charge -1, SMILES [*]O[C@@H]1[C@H](O)[C@@H](COP(=O)([O-])OP(=O)([O-])OC[C@H]2O[C@@H]([N+]3=CC=CC(C(N)=O)=C3)[C@H](O)[C@@H]2O)O[C@H]1N1C=NC2=C(N)N=CN=C21
- 9H-fluoren-9-ol (MNXM1904; chebi:16904), C13H10O, charge 0, SMILES OC1C2=CC=CC=C2C2=C1C=CC=C2
- NAD(P)H (MNXM162231; metacycM:NADH-P-OR-NOP), C21H26N7O14P2*, charge -2, SMILES [*]O[C@@H]1[C@H](O)[C@@H](COP(=O)([O-])OP(=O)([O-])OC[C@H]2O[C@@H](N3C=CCC(C(N)=O)=C3)[C@H](O)[C@@H]2O)O[C@H]1N1C=NC2=C1N=CN=C2N
- 9H-fluoren-9-one (MNXM1717; chebi:17922), C13H8O, charge 0, SMILES O=C1C2=CC=CC=C2C2=C1C=CC=C2
EC numbers: 1.1.1.256 (fluoren-9-ol dehydrogenase)

The same reaction in each source database:
- ModelSEED rxn19019 (fluoren-9-ol dehydrogenase; 9-FLUORENOL-DEHYDROGENASE-RXN.c; fluoren-9-ol:NAD(P)+ oxidoreductase): 9-Fluorenol + 2 NAD-P-OR-NOP = 9-Fluorenone + 2 NADH-P-OR-NOP
